Organism: Homo sapiens

Regulation collected from pathway and interaction resources:
1. CDK2 (Cyclin-dependent kinase 2) inhibits [this gene product] [HPRD, PhosphoSite, SIGNOR, SPIKE, iPTMnet, phosphoELM; PMID 17040896]
2. H1-2 (Histone H1.2) activates [this gene product] [SPIKE; PMID 18250087]
3. STUB1 (E3 ubiquitin-protein ligase CHIP) inhibits [this gene product] [SPIKE; PMID 18313385]
4. TOP1 (DNA topoisomerase 1) inhibits [this gene product] [SPIKE; PMID 13679147]
5. Signalling regulators without a cited paper, each acts on [this gene product]: ATM [SPIKE]; CDK1 [HPRD, PhosphoSite, iPTMnet, phosphoELM]
6. Signalling regulators without a cited paper, each activates [this gene product]: POLG+POLG2 [KEGG-MEDICUS]
7. Small molecules without a cited paper, each acts on [this gene product]: 36314 [CancerDrugsDB]
8. Phosphorylation at Thr191 by CDK2 [PhosphoSite]; CDK1 [PhosphoSite]
9. Phosphorylation at Ser210 by CDK2 [HPRD, PhosphoSite, SIGNOR, phosphoELM; PMID 17040896]; CDK1 [HPRD, PhosphoSite, phosphoELM]
10. Phosphorylation at Ser913 by CDK2 [HPRD, PhosphoSite]; CDK1 [HPRD, PhosphoSite]
11. Binding partners, no direction known: ABL1 [DOMINO, SPIKE; PMID 17474147]; CRK [DOMINO, SPIKE; PMID 17474147]; NEIL1 [HINT, Lit-BM-17, SPIKE; PMID 15260972, 33961781, 16189514]; PARP1 [HINT, HPRD, Lit-BM-17; PMID 12897160, 24778456, 35271311]; PIK3R1 [DOMINO, SPIKE; PMID 17474147]; PLCG1 [DOMINO, InnateDB, SPIKE; PMID 17474147]; PNKP [HINT, IntAct, Lit-BM-17, SPIKE; PMID 11163244, 17353931, 33961781]; SRC [DOMINO, SPIKE; PMID 17474147]; TDP1 [BioGRID, HINT, HPRD, SPIKE; PMID 29523818, 15744309, 33961781, 35271311, 20009512]

Intercellular roles and location: intracellular

Target: LIG3
Identifier: P49916
Protein name: DNA ligase 3